Heterotrimeric GPCR signaling pathway (through G alpha i and pertussis toxin) ( GPCR signaling (pertussis toxin) ) (part 12 of 13)
Source: INOH, through Pathway Commons. Organism: Homo sapiens.
These relations were computed from reaction records, so a cited paper may support only one of the underlying steps. Where INOH names a whole class, such as kinases, every member is listed, tested or not.

Binary relations derived from the pathway's reactions:
Found in complexes with one another: FGF10, GRM5 [PMID 14734786].
Found in complexes with one another: FGF11, GRM5 [PMID 14734786].
Found in complexes with one another: FGF13, GRM5 [PMID 14734786].
Found in complexes with one another: FGF14, GRM5 [PMID 14734786].
Found in complexes with one another: FGF16, GRM5 [PMID 14734786].
Found in complexes with one another: FGF17, GRM5 [PMID 14734786].
Found in complexes with one another: FGF18, GRM5 [PMID 14734786].
Found in complexes with one another: FGF19, GRM5 [PMID 14734786].
Found in complexes with one another: FGF2, GRM5 [PMID 14734786].
Found in complexes with one another: FGF20, GRM5 [PMID 14734786].
Found in complexes with one another: FGF21, GRM5 [PMID 14734786].
Found in complexes with one another: FGF22, GRM5 [PMID 14734786].
Found in complexes with one another: FGF23, GRM5 [PMID 14734786].
Found in complexes with one another: FGF3, GRM5 [PMID 14734786].
Found in complexes with one another: FGF4, GRM5 [PMID 14734786].
Found in complexes with one another: FGF5, GRM5 [PMID 14734786].
Found in complexes with one another: FGF6, GRM5 [PMID 14734786].
Found in complexes with one another: FGF7, GRM5 [PMID 14734786].
Found in complexes with one another: FGF8, GRM5 [PMID 14734786].
Found in complexes with one another: FGF9, GRM5 [PMID 14734786].
Found in complexes with one another: FSHB, GRM5 [PMID 14734786].
Found in complexes with one another: GAL, GRM5 [PMID 14734786].
Found in complexes with one another: GAST, GRM5 [PMID 14734786].
Found in complexes with one another: GCG, GRM5 [PMID 14734786].
Found in complexes with one another: GDF10, GRM5 [PMID 14734786].
Found in complexes with one another: GDF11, GRM5 [PMID 14734786].
Found in complexes with one another: GDF2, GRM5 [PMID 14734786].
Found in complexes with one another: GDF3, GRM5 [PMID 14734786].
Found in complexes with one another: GDF5, GRM5 [PMID 14734786].
Found in complexes with one another: GDF6, GRM5 [PMID 14734786].
Found in complexes with one another: GDF7, GRM5 [PMID 14734786].
Found in complexes with one another: GDF9, GRM5 [PMID 14734786].
Found in complexes with one another: GDNF, GRM5 [PMID 14734786].
Found in complexes with one another: GH1, GRM5 [PMID 14734786].
Found in complexes with one another: GHRH, GRM5 [PMID 14734786].
Found in complexes with one another: GIP, GRM5 [PMID 14734786].
Found in complexes with one another: GNRH1, GRM5 [PMID 14734786].
Found in complexes with one another: GRM5, GRP [PMID 14734786].
Found in complexes with one another: GRM5, HBEGF [PMID 14734786].
Found in complexes with one another: GRM5, HGF [PMID 14734786].
Found in complexes with one another: GRM5, IFNA1 [PMID 14734786].
Found in complexes with one another: GRM5, IFNA10 [PMID 14734786].
Found in complexes with one another: GRM5, IFNA13 [PMID 14734786].
Found in complexes with one another: GRM5, IFNA14 [PMID 14734786].
Found in complexes with one another: GRM5, IFNA16 [PMID 14734786].
Found in complexes with one another: GRM5, IFNA17 [PMID 14734786].
Found in complexes with one another: GRM5, IFNA2 [PMID 14734786].
Found in complexes with one another: GRM5, IFNA21 [PMID 14734786].
Found in complexes with one another: GRM5, IFNA4 [PMID 14734786].
Found in complexes with one another: GRM5, IFNA5 [PMID 14734786].
Found in complexes with one another: GRM5, IFNA6 [PMID 14734786].
Found in complexes with one another: GRM5, IFNA7 [PMID 14734786].
Found in complexes with one another: GRM5, IFNA8 [PMID 14734786].
Found in complexes with one another: GRM5, IFNB1 [PMID 14734786].
Found in complexes with one another: GRM5, IFNG [PMID 14734786].
Found in complexes with one another: GRM5, IFNW1 [PMID 14734786].
Found in complexes with one another: GRM5, IGF1 [PMID 14734786].
Found in complexes with one another: GRM5, IGF2 [PMID 14734786].
Found in complexes with one another: GRM5, IHH [PMID 14734786].
Found in complexes with one another: GRM5, IL10 [PMID 14734786].
Found in complexes with one another: GRM5, IL11 [PMID 14734786].
Found in complexes with one another: GRM5, IL12A [PMID 14734786].
Found in complexes with one another: GRM5, IL12B [PMID 14734786].
Found in complexes with one another: GRM5, IL13 [PMID 14734786].
Found in complexes with one another: GRM5, IL15 [PMID 14734786].
Found in complexes with one another: GRM5, IL16 [PMID 14734786].
Found in complexes with one another: GRM5, IL17A [PMID 14734786].
Found in complexes with one another: GRM5, IL18 [PMID 14734786].
Found in complexes with one another: GRM5, IL1A [PMID 14734786].
Found in complexes with one another: GRM5, IL1B [PMID 14734786].
Found in complexes with one another: GRM5, IL3 [PMID 14734786].
Found in complexes with one another: GRM5, IL4 [PMID 14734786].
Found in complexes with one another: GRM5, IL5 [PMID 14734786].
Found in complexes with one another: GRM5, IL6 [PMID 14734786].
Found in complexes with one another: GRM5, IL7 [PMID 14734786].
Found in complexes with one another: GRM5, IL9 [PMID 14734786].
Found in complexes with one another: GRM5, INHA [PMID 14734786].
Found in complexes with one another: GRM5, INHBA [PMID 14734786].
Found in complexes with one another: GRM5, INHBB [PMID 14734786].
Found in complexes with one another: GRM5, INHBC [PMID 14734786].
Found in complexes with one another: GRM5, INHBE [PMID 14734786].
Found in complexes with one another: GRM5, INS [PMID 14734786].
Found in complexes with one another: GRM5, JAG1 [PMID 14734786].
Found in complexes with one another: GRM5, JAG2 [PMID 14734786].
Found in complexes with one another: GRM5, KITLG [PMID 14734786].
Found in complexes with one another: GRM5, KNG1 [PMID 14734786].
Found in complexes with one another: GRM5, LEP [PMID 14734786].
Found in complexes with one another: GRM5, LHB [PMID 14734786].
Found in complexes with one another: GRM5, LIF [PMID 14734786].
Found in complexes with one another: GRM5, LTA [PMID 14734786].
Found in complexes with one another: GRM5, MLN [PMID 14734786].
Found in complexes with one another: GRM5, MSTN [PMID 14734786].
Found in complexes with one another: GRM5, NDP [PMID 14734786].
Found in complexes with one another: GRM5, NGF [PMID 14734786].
Found in complexes with one another: GRM5, NODAL [PMID 14734786].
Found in complexes with one another: GRM5, NPPA [PMID 14734786].
Found in complexes with one another: GRM5, NPY [PMID 14734786].
Found in complexes with one another: GRM5, NRG1 [PMID 14734786].
Found in complexes with one another: GRM5, NRG2 [PMID 14734786].
Found in complexes with one another: GRM5, NRG3 [PMID 14734786].
Found in complexes with one another: GRM5, NRG4 [PMID 14734786].
Found in complexes with one another: GRM5, NTF3 [PMID 14734786].
Found in complexes with one another: GRM5, NTF4 [PMID 14734786].
Found in complexes with one another: GRM5, OXT [PMID 14734786].
Found in complexes with one another: GRM5, PDGFA [PMID 14734786].
Found in complexes with one another: GRM5, PDGFB [PMID 14734786].
Found in complexes with one another: GRM5, POMC [PMID 14734786].
Found in complexes with one another: GRM5, PPY [PMID 14734786].
Found in complexes with one another: GRM5, PRL [PMID 14734786].
Found in complexes with one another: GRM5, PRLH [PMID 14734786].
Found in complexes with one another: GRM5, PYY [PMID 14734786].
Found in complexes with one another: GRM5, SCT [PMID 14734786].
Found in complexes with one another: GRM5, SHH [PMID 14734786].
Found in complexes with one another: GRM5, SST [PMID 14734786].
Found in complexes with one another: GRM5, TAC1 [PMID 14734786].
Found in complexes with one another: GRM5, TAC3 [PMID 14734786].
Found in complexes with one another: GRM5, TGFA [PMID 14734786].
Found in complexes with one another: GRM5, TGFB1 [PMID 14734786].
Found in complexes with one another: GRM5, TGFB2 [PMID 14734786].
Found in complexes with one another: GRM5, TGFB3 [PMID 14734786].
Found in complexes with one another: GRM5, THPO [PMID 14734786].
Found in complexes with one another: GRM5, TNF [PMID 14734786].
Found in complexes with one another: GRM5, TNFSF10 [PMID 14734786].
Found in complexes with one another: GRM5, TRH [PMID 14734786].
Found in complexes with one another: GRM5, TSHB [PMID 14734786].
Found in complexes with one another: GRM5, TXLNA [PMID 14734786].
Found in complexes with one another: GRM5, VEGFA [PMID 14734786].
Found in complexes with one another: GRM5, VEGFB [PMID 14734786].
Found in complexes with one another: GRM5, VEGFC [PMID 14734786].
Found in complexes with one another: GRM5, VEGFD [PMID 14734786].
Found in complexes with one another: GRM5, VIP [PMID 14734786].
Found in complexes with one another: GRM5, WNT1 [PMID 14734786].
Found in complexes with one another: GRM5, WNT10A [PMID 14734786].
Found in complexes with one another: GRM5, WNT10B [PMID 14734786].
Found in complexes with one another: GRM5, WNT11 [PMID 14734786].
Found in complexes with one another: GRM5, WNT16 [PMID 14734786].
Found in complexes with one another: GRM5, WNT2 [PMID 14734786].
Found in complexes with one another: GRM5, WNT2B [PMID 14734786].
Found in complexes with one another: GRM5, WNT3 [PMID 14734786].
Found in complexes with one another: GRM5, WNT3A [PMID 14734786].
Found in complexes with one another: GRM5, WNT4 [PMID 14734786].
Found in complexes with one another: GRM5, WNT5A [PMID 14734786].
Found in complexes with one another: GRM5, WNT5B [PMID 14734786].
Found in complexes with one another: GRM5, WNT6 [PMID 14734786].
Found in complexes with one another: GRM5, WNT7A [PMID 14734786].
Found in complexes with one another: GRM5, WNT7B [PMID 14734786].
Found in complexes with one another: GRM5, WNT8A [PMID 14734786].
Found in complexes with one another: GRM5, WNT8B [PMID 14734786].
Found in complexes with one another: GRM5, WNT9A [PMID 14734786].
Found in complexes with one another: GRM5, WNT9B [PMID 14734786].
Found in complexes with one another: GNAI1, GNB3, GNGT2, GRM6 [PMID 14734786].
Found in complexes with one another: GNAI2, GNB5, GRM6 [PMID 14734786].
Found in complexes with one another: AGT, GRM6 [PMID 14734786].
Found in complexes with one another: AREG, GRM6 [PMID 14734786].
Found in complexes with one another: AVP, GRM6 [PMID 14734786].
Found in complexes with one another: BDNF, GRM6 [PMID 14734786].
Found in complexes with one another: BMP10, GRM6 [PMID 14734786].
Found in complexes with one another: BMP15, GRM6 [PMID 14734786].
Found in complexes with one another: BMP2, GRM6 [PMID 14734786].
Found in complexes with one another: BMP3, GRM6 [PMID 14734786].
Found in complexes with one another: BMP4, GRM6 [PMID 14734786].
Found in complexes with one another: BMP5, GRM6 [PMID 14734786].
Found in complexes with one another: BMP6, GRM6 [PMID 14734786].
Found in complexes with one another: BMP7, GRM6 [PMID 14734786].
Found in complexes with one another: BMP8B, GRM6 [PMID 14734786].
Found in complexes with one another: BTC, GRM6 [PMID 14734786].
Found in complexes with one another: CALCA, GRM6 [PMID 14734786].
Found in complexes with one another: CALCB, GRM6 [PMID 14734786].
Found in complexes with one another: CCK, GRM6 [PMID 14734786].
Found in complexes with one another: CD40LG, GRM6 [PMID 14734786].
Found in complexes with one another: CD80, GRM6 [PMID 14734786].
Found in complexes with one another: CD86, GRM6 [PMID 14734786].
Found in complexes with one another: CGA, GRM6 [PMID 14734786].
Found in complexes with one another: CRH, GRM6 [PMID 14734786].
Found in complexes with one another: CSF2, GRM6 [PMID 14734786].
Found in complexes with one another: CSF3, GRM6 [PMID 14734786].
Found in complexes with one another: CXCL8, GRM6 [PMID 14734786].
Found in complexes with one another: DBI, GRM6 [PMID 14734786].
Found in complexes with one another: DHH, GRM6 [PMID 14734786].
Found in complexes with one another: DLL1, GRM6 [PMID 14734786].
Found in complexes with one another: DLL3, GRM6 [PMID 14734786].
Found in complexes with one another: DLL4, GRM6 [PMID 14734786].
Found in complexes with one another: EDN1, GRM6 [PMID 14734786].
Found in complexes with one another: EDN2, GRM6 [PMID 14734786].
Found in complexes with one another: EDN3, GRM6 [PMID 14734786].
Found in complexes with one another: EGF, GRM6 [PMID 14734786].
Found in complexes with one another: EPO, GRM6 [PMID 14734786].
Found in complexes with one another: EREG, GRM6 [PMID 14734786].
Found in complexes with one another: FASLG, GRM6 [PMID 14734786].
Found in complexes with one another: FGF1, GRM6 [PMID 14734786].
Found in complexes with one another: FGF10, GRM6 [PMID 14734786].
Found in complexes with one another: FGF11, GRM6 [PMID 14734786].
Found in complexes with one another: FGF13, GRM6 [PMID 14734786].
Found in complexes with one another: FGF14, GRM6 [PMID 14734786].
Found in complexes with one another: FGF16, GRM6 [PMID 14734786].
Found in complexes with one another: FGF17, GRM6 [PMID 14734786].
Found in complexes with one another: FGF18, GRM6 [PMID 14734786].
Found in complexes with one another: FGF19, GRM6 [PMID 14734786].
Found in complexes with one another: FGF2, GRM6 [PMID 14734786].
Found in complexes with one another: FGF20, GRM6 [PMID 14734786].
Found in complexes with one another: FGF21, GRM6 [PMID 14734786].
Found in complexes with one another: FGF22, GRM6 [PMID 14734786].
Found in complexes with one another: FGF23, GRM6 [PMID 14734786].
Found in complexes with one another: FGF3, GRM6 [PMID 14734786].
Found in complexes with one another: FGF4, GRM6 [PMID 14734786].
Found in complexes with one another: FGF5, GRM6 [PMID 14734786].
Found in complexes with one another: FGF6, GRM6 [PMID 14734786].
Found in complexes with one another: FGF7, GRM6 [PMID 14734786].
Found in complexes with one another: FGF8, GRM6 [PMID 14734786].
Found in complexes with one another: FGF9, GRM6 [PMID 14734786].
Found in complexes with one another: FSHB, GRM6 [PMID 14734786].
Found in complexes with one another: GAL, GRM6 [PMID 14734786].
Found in complexes with one another: GAST, GRM6 [PMID 14734786].
Found in complexes with one another: GCG, GRM6 [PMID 14734786].
Found in complexes with one another: GDF10, GRM6 [PMID 14734786].
Found in complexes with one another: GDF11, GRM6 [PMID 14734786].
Found in complexes with one another: GDF2, GRM6 [PMID 14734786].
Found in complexes with one another: GDF3, GRM6 [PMID 14734786].
Found in complexes with one another: GDF5, GRM6 [PMID 14734786].
Found in complexes with one another: GDF6, GRM6 [PMID 14734786].
Found in complexes with one another: GDF7, GRM6 [PMID 14734786].
Found in complexes with one another: GDF9, GRM6 [PMID 14734786].
Found in complexes with one another: GDNF, GRM6 [PMID 14734786].
Found in complexes with one another: GH1, GRM6 [PMID 14734786].
Found in complexes with one another: GHRH, GRM6 [PMID 14734786].
Found in complexes with one another: GIP, GRM6 [PMID 14734786].
Found in complexes with one another: GNRH1, GRM6 [PMID 14734786].
Found in complexes with one another: GRM6, GRP [PMID 14734786].
Found in complexes with one another: GRM6, HBEGF [PMID 14734786].
Found in complexes with one another: GRM6, HGF [PMID 14734786].
Found in complexes with one another: GRM6, IFNA1 [PMID 14734786].
Found in complexes with one another: GRM6, IFNA10 [PMID 14734786].
Found in complexes with one another: GRM6, IFNA13 [PMID 14734786].
Found in complexes with one another: GRM6, IFNA14 [PMID 14734786].
Found in complexes with one another: GRM6, IFNA16 [PMID 14734786].
Found in complexes with one another: GRM6, IFNA17 [PMID 14734786].
Found in complexes with one another: GRM6, IFNA2 [PMID 14734786].
Found in complexes with one another: GRM6, IFNA21 [PMID 14734786].
Found in complexes with one another: GRM6, IFNA4 [PMID 14734786].
Found in complexes with one another: GRM6, IFNA5 [PMID 14734786].
Found in complexes with one another: GRM6, IFNA6 [PMID 14734786].
Found in complexes with one another: GRM6, IFNA7 [PMID 14734786].
Found in complexes with one another: GRM6, IFNA8 [PMID 14734786].
Found in complexes with one another: GRM6, IFNB1 [PMID 14734786].
Found in complexes with one another: GRM6, IFNG [PMID 14734786].
Found in complexes with one another: GRM6, IFNW1 [PMID 14734786].
Found in complexes with one another: GRM6, IGF1 [PMID 14734786].
Found in complexes with one another: GRM6, IGF2 [PMID 14734786].
Found in complexes with one another: GRM6, IHH [PMID 14734786].
Found in complexes with one another: GRM6, IL10 [PMID 14734786].
Found in complexes with one another: GRM6, IL11 [PMID 14734786].
Found in complexes with one another: GRM6, IL12A [PMID 14734786].
Found in complexes with one another: GRM6, IL12B [PMID 14734786].
Found in complexes with one another: GRM6, IL13 [PMID 14734786].
Found in complexes with one another: GRM6, IL15 [PMID 14734786].
Found in complexes with one another: GRM6, IL16 [PMID 14734786].
Found in complexes with one another: GRM6, IL17A [PMID 14734786].
Found in complexes with one another: GRM6, IL18 [PMID 14734786].
Found in complexes with one another: GRM6, IL1A [PMID 14734786].
Found in complexes with one another: GRM6, IL1B [PMID 14734786].
Found in complexes with one another: GRM6, IL3 [PMID 14734786].
Found in complexes with one another: GRM6, IL4 [PMID 14734786].
Found in complexes with one another: GRM6, IL5 [PMID 14734786].
Found in complexes with one another: GRM6, IL6 [PMID 14734786].
Found in complexes with one another: GRM6, IL7 [PMID 14734786].
Found in complexes with one another: GRM6, IL9 [PMID 14734786].
Found in complexes with one another: GRM6, INHA [PMID 14734786].
Found in complexes with one another: GRM6, INHBA [PMID 14734786].
Found in complexes with one another: GRM6, INHBB [PMID 14734786].
Found in complexes with one another: GRM6, INHBC [PMID 14734786].
Found in complexes with one another: GRM6, INHBE [PMID 14734786].
Found in complexes with one another: GRM6, INS [PMID 14734786].
Found in complexes with one another: GRM6, JAG1 [PMID 14734786].
Found in complexes with one another: GRM6, JAG2 [PMID 14734786].
Found in complexes with one another: GRM6, KITLG [PMID 14734786].
Found in complexes with one another: GRM6, KNG1 [PMID 14734786].
Found in complexes with one another: GRM6, LEP [PMID 14734786].
Found in complexes with one another: GRM6, LHB [PMID 14734786].
Found in complexes with one another: GRM6, LIF [PMID 14734786].
Found in complexes with one another: GRM6, LTA [PMID 14734786].
Found in complexes with one another: GRM6, MLN [PMID 14734786].
Found in complexes with one another: GRM6, MSTN [PMID 14734786].
Found in complexes with one another: GRM6, NDP [PMID 14734786].
Found in complexes with one another: GRM6, NGF [PMID 14734786].
Found in complexes with one another: GRM6, NODAL [PMID 14734786].
Found in complexes with one another: GRM6, NPPA [PMID 14734786].
Found in complexes with one another: GRM6, NPY [PMID 14734786].
Found in complexes with one another: GRM6, NRG1 [PMID 14734786].
Found in complexes with one another: GRM6, NRG2 [PMID 14734786].
Found in complexes with one another: GRM6, NRG3 [PMID 14734786].
Found in complexes with one another: GRM6, NRG4 [PMID 14734786].
Found in complexes with one another: GRM6, NTF3 [PMID 14734786].
Found in complexes with one another: GRM6, NTF4 [PMID 14734786].
Found in complexes with one another: GRM6, OXT [PMID 14734786].
Found in complexes with one another: GRM6, PDGFA [PMID 14734786].
Found in complexes with one another: GRM6, PDGFB [PMID 14734786].
Found in complexes with one another: GRM6, POMC [PMID 14734786].
Found in complexes with one another: GRM6, PPY [PMID 14734786].
Found in complexes with one another: GRM6, PRL [PMID 14734786].
Found in complexes with one another: GRM6, PRLH [PMID 14734786].
Found in complexes with one another: GRM6, PYY [PMID 14734786].
Found in complexes with one another: GRM6, SCT [PMID 14734786].
Found in complexes with one another: GRM6, SHH [PMID 14734786].
Found in complexes with one another: GRM6, SST [PMID 14734786].
Found in complexes with one another: GRM6, TAC1 [PMID 14734786].
Found in complexes with one another: GRM6, TAC3 [PMID 14734786].
Found in complexes with one another: GRM6, TGFA [PMID 14734786].
Found in complexes with one another: GRM6, TGFB1 [PMID 14734786].
Found in complexes with one another: GRM6, TGFB2 [PMID 14734786].
Found in complexes with one another: GRM6, TGFB3 [PMID 14734786].
Found in complexes with one another: GRM6, THPO [PMID 14734786].
Found in complexes with one another: GRM6, TNF [PMID 14734786].
Found in complexes with one another: GRM6, TNFSF10 [PMID 14734786].
Found in complexes with one another: GRM6, TRH [PMID 14734786].
Found in complexes with one another: GRM6, TSHB [PMID 14734786].
Found in complexes with one another: GRM6, TXLNA [PMID 14734786].
Found in complexes with one another: GRM6, VEGFA [PMID 14734786].
Found in complexes with one another: GRM6, VEGFB [PMID 14734786].
Found in complexes with one another: GRM6, VEGFC [PMID 14734786].
Found in complexes with one another: GRM6, VEGFD [PMID 14734786].
Found in complexes with one another: GRM6, VIP [PMID 14734786].
Found in complexes with one another: GRM6, WNT1 [PMID 14734786].
Found in complexes with one another: GRM6, WNT10A [PMID 14734786].
Found in complexes with one another: GRM6, WNT10B [PMID 14734786].
Found in complexes with one another: GRM6, WNT11 [PMID 14734786].
Found in complexes with one another: GRM6, WNT16 [PMID 14734786].
Found in complexes with one another: GRM6, WNT2 [PMID 14734786].
Found in complexes with one another: GRM6, WNT2B [PMID 14734786].
Found in complexes with one another: GRM6, WNT3 [PMID 14734786].
Found in complexes with one another: GRM6, WNT3A [PMID 14734786].
Found in complexes with one another: GRM6, WNT4 [PMID 14734786].
Found in complexes with one another: GRM6, WNT5A [PMID 14734786].
Found in complexes with one another: GRM6, WNT5B [PMID 14734786].
Found in complexes with one another: GRM6, WNT6 [PMID 14734786].
Found in complexes with one another: GRM6, WNT7A [PMID 14734786].
Found in complexes with one another: GRM6, WNT7B [PMID 14734786].
Found in complexes with one another: GRM6, WNT8A [PMID 14734786].
Found in complexes with one another: GRM6, WNT8B [PMID 14734786].
Found in complexes with one another: GRM6, WNT9A [PMID 14734786].
Found in complexes with one another: GRM6, WNT9B [PMID 14734786].
Found in complexes with one another: GNAI1, GNB3, GNGT2, GRM7 [PMID 14734786].
Found in complexes with one another: GNAI2, GNB5, GRM7 [PMID 14734786].
Found in complexes with one another: AGT, GRM7 [PMID 14734786].
Found in complexes with one another: AREG, GRM7 [PMID 14734786].
Found in complexes with one another: AVP, GRM7 [PMID 14734786].
Found in complexes with one another: BDNF, GRM7 [PMID 14734786].
Found in complexes with one another: BMP10, GRM7 [PMID 14734786].
Found in complexes with one another: BMP15, GRM7 [PMID 14734786].
Found in complexes with one another: BMP2, GRM7 [PMID 14734786].
Found in complexes with one another: BMP3, GRM7 [PMID 14734786].
Found in complexes with one another: BMP4, GRM7 [PMID 14734786].
Found in complexes with one another: BMP5, GRM7 [PMID 14734786].
Found in complexes with one another: BMP6, GRM7 [PMID 14734786].
Found in complexes with one another: BMP7, GRM7 [PMID 14734786].
Found in complexes with one another: BMP8B, GRM7 [PMID 14734786].
Found in complexes with one another: BTC, GRM7 [PMID 14734786].
Found in complexes with one another: CALCA, GRM7 [PMID 14734786].
Found in complexes with one another: CALCB, GRM7 [PMID 14734786].
Found in complexes with one another: CCK, GRM7 [PMID 14734786].
Found in complexes with one another: CD40LG, GRM7 [PMID 14734786].
Found in complexes with one another: CD80, GRM7 [PMID 14734786].
Found in complexes with one another: CD86, GRM7 [PMID 14734786].
Found in complexes with one another: CGA, GRM7 [PMID 14734786].
Found in complexes with one another: CRH, GRM7 [PMID 14734786].
Found in complexes with one another: CSF2, GRM7 [PMID 14734786].
Found in complexes with one another: CSF3, GRM7 [PMID 14734786].
Found in complexes with one another: CXCL8, GRM7 [PMID 14734786].
Found in complexes with one another: DBI, GRM7 [PMID 14734786].
Found in complexes with one another: DHH, GRM7 [PMID 14734786].
Found in complexes with one another: DLL1, GRM7 [PMID 14734786].
Found in complexes with one another: DLL3, GRM7 [PMID 14734786].
Found in complexes with one another: DLL4, GRM7 [PMID 14734786].
Found in complexes with one another: EDN1, GRM7 [PMID 14734786].
Found in complexes with one another: EDN2, GRM7 [PMID 14734786].
Found in complexes with one another: EDN3, GRM7 [PMID 14734786].
Found in complexes with one another: EGF, GRM7 [PMID 14734786].
Found in complexes with one another: EPO, GRM7 [PMID 14734786].
Found in complexes with one another: EREG, GRM7 [PMID 14734786].
Found in complexes with one another: FASLG, GRM7 [PMID 14734786].
Found in complexes with one another: FGF1, GRM7 [PMID 14734786].
Found in complexes with one another: FGF10, GRM7 [PMID 14734786].
Found in complexes with one another: FGF11, GRM7 [PMID 14734786].
Found in complexes with one another: FGF13, GRM7 [PMID 14734786].
Found in complexes with one another: FGF14, GRM7 [PMID 14734786].
Found in complexes with one another: FGF16, GRM7 [PMID 14734786].
Found in complexes with one another: FGF17, GRM7 [PMID 14734786].
Found in complexes with one another: FGF18, GRM7 [PMID 14734786].
Found in complexes with one another: FGF19, GRM7 [PMID 14734786].
Found in complexes with one another: FGF2, GRM7 [PMID 14734786].
Found in complexes with one another: FGF20, GRM7 [PMID 14734786].
Found in complexes with one another: FGF21, GRM7 [PMID 14734786].
Found in complexes with one another: FGF22, GRM7 [PMID 14734786].
Found in complexes with one another: FGF23, GRM7 [PMID 14734786].
Found in complexes with one another: FGF3, GRM7 [PMID 14734786].
Found in complexes with one another: FGF4, GRM7 [PMID 14734786].
Found in complexes with one another: FGF5, GRM7 [PMID 14734786].
Found in complexes with one another: FGF6, GRM7 [PMID 14734786].
Found in complexes with one another: FGF7, GRM7 [PMID 14734786].
Found in complexes with one another: FGF8, GRM7 [PMID 14734786].
Found in complexes with one another: FGF9, GRM7 [PMID 14734786].
Found in complexes with one another: FSHB, GRM7 [PMID 14734786].
Found in complexes with one another: GAL, GRM7 [PMID 14734786].
Found in complexes with one another: GAST, GRM7 [PMID 14734786].
Found in complexes with one another: GCG, GRM7 [PMID 14734786].
Found in complexes with one another: GDF10, GRM7 [PMID 14734786].
Found in complexes with one another: GDF11, GRM7 [PMID 14734786].
Found in complexes with one another: GDF2, GRM7 [PMID 14734786].
Found in complexes with one another: GDF3, GRM7 [PMID 14734786].
Found in complexes with one another: GDF5, GRM7 [PMID 14734786].
Found in complexes with one another: GDF6, GRM7 [PMID 14734786].
Found in complexes with one another: GDF7, GRM7 [PMID 14734786].
Found in complexes with one another: GDF9, GRM7 [PMID 14734786].
Found in complexes with one another: GDNF, GRM7 [PMID 14734786].
Found in complexes with one another: GH1, GRM7 [PMID 14734786].
Found in complexes with one another: GHRH, GRM7 [PMID 14734786].
Found in complexes with one another: GIP, GRM7 [PMID 14734786].
Found in complexes with one another: GNRH1, GRM7 [PMID 14734786].
Found in complexes with one another: GRM7, GRP [PMID 14734786].
Found in complexes with one another: GRM7, HBEGF [PMID 14734786].
Found in complexes with one another: GRM7, HGF [PMID 14734786].
Found in complexes with one another: GRM7, IFNA1 [PMID 14734786].
Found in complexes with one another: GRM7, IFNA10 [PMID 14734786].
Found in complexes with one another: GRM7, IFNA13 [PMID 14734786].
Found in complexes with one another: GRM7, IFNA14 [PMID 14734786].
Found in complexes with one another: GRM7, IFNA16 [PMID 14734786].
Found in complexes with one another: GRM7, IFNA17 [PMID 14734786].
Found in complexes with one another: GRM7, IFNA2 [PMID 14734786].
Found in complexes with one another: GRM7, IFNA21 [PMID 14734786].
Found in complexes with one another: GRM7, IFNA4 [PMID 14734786].
Found in complexes with one another: GRM7, IFNA5 [PMID 14734786].
Found in complexes with one another: GRM7, IFNA6 [PMID 14734786].
Found in complexes with one another: GRM7, IFNA7 [PMID 14734786].
Found in complexes with one another: GRM7, IFNA8 [PMID 14734786].
Found in complexes with one another: GRM7, IFNB1 [PMID 14734786].
Found in complexes with one another: GRM7, IFNG [PMID 14734786].
Found in complexes with one another: GRM7, IFNW1 [PMID 14734786].
Found in complexes with one another: GRM7, IGF1 [PMID 14734786].
Found in complexes with one another: GRM7, IGF2 [PMID 14734786].
Found in complexes with one another: GRM7, IHH [PMID 14734786].
Found in complexes with one another: GRM7, IL10 [PMID 14734786].
Found in complexes with one another: GRM7, IL11 [PMID 14734786].
Found in complexes with one another: GRM7, IL12A [PMID 14734786].
Found in complexes with one another: GRM7, IL12B [PMID 14734786].
Found in complexes with one another: GRM7, IL13 [PMID 14734786].
Found in complexes with one another: GRM7, IL15 [PMID 14734786].
Found in complexes with one another: GRM7, IL16 [PMID 14734786].
Found in complexes with one another: GRM7, IL17A [PMID 14734786].
Found in complexes with one another: GRM7, IL18 [PMID 14734786].
Found in complexes with one another: GRM7, IL1A [PMID 14734786].
Found in complexes with one another: GRM7, IL1B [PMID 14734786].
Found in complexes with one another: GRM7, IL3 [PMID 14734786].
Found in complexes with one another: GRM7, IL4 [PMID 14734786].
Found in complexes with one another: GRM7, IL5 [PMID 14734786].
Found in complexes with one another: GRM7, IL6 [PMID 14734786].
Found in complexes with one another: GRM7, IL7 [PMID 14734786].
Found in complexes with one another: GRM7, IL9 [PMID 14734786].
Found in complexes with one another: GRM7, INHA [PMID 14734786].
Found in complexes with one another: GRM7, INHBA [PMID 14734786].